Curated chemical-gene interactions, Comparative Toxicogenomics Database (part 19 of 20)
Organism: Mus musculus

- the compound results in increased positive regulation of reactive oxygen species biosynthetic process, in Testis, Spermatocytes, Cell Line (PMID 36423848)
- the compound results in increased positive regulation of reactive oxygen species biosynthetic process, in Pancreas, Insulin-Secreting Cells, Cell Line, Tumor (PMID 33091774)
- the compound results in increased positive regulation of reactive oxygen species biosynthetic process, in Nasal Mucosa (PMID 32884073)
- Lycopene inhibits the reaction [the compound results in increased positive regulation of reactive oxygen species biosynthetic process], in Kidney (PMID 36610486)
- OVAL protein promotes the reaction [the compound results in increased positive regulation of reactive oxygen species biosynthetic process], in Nasal Mucosa (PMID 32884073)
- the compound results in increased positive regulation of response to DNA damage stimulus, in Testis, Spermatocytes, Cell Line (PMID 36423848)
- the compound results in increased positive regulation of response to DNA damage stimulus, in Ovary, Germ Cells (PMID 35842051)
- METTL3 promotes the reaction [the compound results in increased positive regulation of response to DNA damage stimulus], in Testis, Spermatocytes, Cell Line (PMID 36423848)
- [bisphenol A co-treated with the compound co-treated with Dibutyl Phthalate co-treated with butylbenzyl phthalate co-treated with diethyl phthalate co-treated with di-n-octyl phthalate co-treated with diisodecyl phthalate co-treated with diisononyl phthalate] results in increased positive regulation of response to oxidative stress, in Liver (PMID 35739755)
- the compound results in increased positive regulation of response to oxidative stress, in Liver (PMID 37806616)
- the compound results in decreased positive regulation of steroid biosynthetic process, in Theca Cells (PMID 27405655)
- the compound results in increased positive regulation of T cell extravasation, in Colon (PMID 36209858)
- [bisphenol A co-treated with the compound co-treated with diethyl phthalate co-treated with diisononyl phthalate co-treated with di-n-octyl phthalate co-treated with Dibutyl Phthalate co-treated with butylbenzyl phthalate co-treated with diisodecyl phthalate] results in increased positive regulation of testosterone secretion, in Blood, Serum (PMID 37364641)
- the compound results in increased positive regulation of testosterone secretion, in Blood, Serum (PMID 34595713)
- the compound results in increased positive regulation of tight junction disassembly, in Colon, Epithelial Cells (PMID 36781136)
- [the compound co-treated with Dietary Fats] results in increased positive regulation of triglyceride biosynthetic process, in Liver (PMID 34303773)
- the compound promotes the reaction [Streptozocin results in increased positive regulation of triglyceride biosynthetic process], in Blood, Serum (PMID 31606821)
- the compound results in increased positive regulation of triglyceride biosynthetic process, in Blood, Serum (PMID 37753369, 38050670)
- the compound results in increased positive regulation of triglyceride biosynthetic process, in Liver (PMID 34600010)
- the compound results in increased positive regulation of triglyceride biosynthetic process, in Blood, Plasma (PMID 31706747)
- [the compound results in increased positive regulation of triglyceride biosynthetic process] which results in increased abundance of Triglycerides, in Liver (PMID 35019730)
- Polyphenols inhibits the reaction [the compound results in increased positive regulation of triglyceride biosynthetic process], in Blood, Serum (PMID 37753369)
- Thiamine inhibits the reaction [the compound results in increased positive regulation of triglyceride biosynthetic process], in Blood, Plasma (PMID 31706747)
- the compound results in increased positive regulation of type 2 immune response, in Colon (PMID 36209858)
- [ovalbumin-alum co-treated with the compound] results in increased positive regulation of type 2 immune response, in Blood, Serum (PMID 36508822)
- [the compound co-treated with Dietary Fats] affects preantral ovarian follicle growth, in Ovary, Ovarian Follicle (PMID 30939196)
- the compound results in increased preantral ovarian follicle growth, in Ovary (PMID 28286118)
- [the compound co-treated with diethyl phthalate co-treated with Dibutyl Phthalate co-treated with butylbenzyl phthalate co-treated with diisononyl phthalate co-treated with diisobutyl phthalate] affects progesterone metabolic process, in Serum (PMID 34597818)
- [[the compound co-treated with diethyl phthalate co-treated with Dibutyl Phthalate co-treated with butylbenzyl phthalate co-treated with diisononyl phthalate co-treated with diisobutyl phthalate] affects progesterone metabolic process] which results in decreased abundance of Progesterone, in Serum (PMID 34597818)
- the compound affects progesterone secretion, in Serum (PMID 25888850)
- [the compound affects progesterone secretion] which results in decreased secretion of Progesterone, in Serum (PMID 25888850)
- [diethyl phthalate co-treated with the compound co-treated with Dibutyl Phthalate co-treated with diisononyl phthalate co-treated with diisobutyl phthalate co-treated with butylbenzyl phthalate] affects the reaction [[CGA protein affects progesterone secretion] which affects the secretion of Progesterone], in Ovarian Follicle (PMID 33316053)
- the compound affects prostaglandin metabolic process, in Plasma (PMID 25888850)
- [the compound affects prostaglandin metabolic process] which results in increased abundance of Dinoprost, in Plasma (PMID 25888850)
- [the compound co-treated with Dibutyl Phthalate co-treated with diethyl phthalate co-treated with diisobutyl phthalate co-treated with butylbenzyl phthalate co-treated with diisononyl phthalate] results in decreased prostate gland development, in Prostate (PMID 30802670)
- the compound affects protein modification process, in Testis (PMID 39360521)
- [the compound affects protein modification process] which results in increased abundance of 4-hydroxy-2-nonenal, in Testis (PMID 39360521)
- selenomethylselenocysteine inhibits the reaction [[the compound affects protein modification process] which results in increased abundance of 4-hydroxy-2-nonenal], in Testis (PMID 39360521)
- the compound results in increased protein oxidation, in Kidney (PMID 32500380)
- the compound results in decreased protein sulfhydration, in Liver (PMID 31486570)
- Acetylcysteine inhibits the reaction [[the compound affects protein targeting to mitochondrion] which affects the localization of DNM1L protein], in Hippocampus, Cell Line, Transformed, Mitochondria (PMID 31408635)
- the compound affects protein targeting to mitochondrion, in Hippocampus, Cell Line, Transformed, Mitochondria (PMID 31408635)
- [the compound affects protein targeting to mitochondrion] which affects the localization of DNM1L protein, in Hippocampus, Cell Line, Transformed, Mitochondria (PMID 31408635)
- PRDX5 protein inhibits the reaction [the compound affects protein targeting to mitochondrion], in Hippocampus, Cell Line, Transformed, Mitochondria (PMID 31408635)
- PRDX5 protein inhibits the reaction [[the compound affects protein targeting to mitochondrion] which affects the localization of DNM1L protein], in Hippocampus, Cell Line, Transformed, Mitochondria (PMID 31408635)
- the compound results in increased pyruvate dehydrogenase activity, in Heart, Mitochondria (PMID 30284816)
- Acetylcysteine inhibits the reaction [the compound results in increased reactive oxygen species biosynthetic process], in Hippocampus, Cell Line, Transformed, Intracellular Space (PMID 31408635)
- Acetylcysteine inhibits the reaction [the compound results in increased reactive oxygen species biosynthetic process], in Hippocampus, Cell Line, Transformed, Mitochondria (PMID 31408635)
- the compound results in increased reactive oxygen species biosynthetic process, in Thymocytes, Cells, Cultured (PMID 19382104)
- the compound results in increased reactive oxygen species biosynthetic process, in Hippocampus, Cell Line, Transformed, Intracellular Space (PMID 31408635)
- the compound results in increased reactive oxygen species biosynthetic process, in Hippocampus, Cell Line, Transformed, Mitochondria (PMID 31408635)
- the compound results in increased reactive oxygen species biosynthetic process, in Leydig Cells, Cells, Cultured, Intracellular Space (PMID 31175881)
- icariin inhibits the reaction [the compound results in increased reactive oxygen species biosynthetic process], in Leydig Cells, Cells, Cultured, Intracellular Space (PMID 31175881)
- Plant Preparations inhibits the reaction [the compound results in increased reactive oxygen species biosynthetic process], in Thymocytes, Cells, Cultured (PMID 19382104)
- PRDX5 protein inhibits the reaction [the compound results in increased reactive oxygen species biosynthetic process], in Hippocampus, Cell Line, Transformed, Intracellular Space (PMID 31408635)
- PRDX5 protein inhibits the reaction [the compound results in increased reactive oxygen species biosynthetic process], in Hippocampus, Cell Line, Transformed, Mitochondria (PMID 31408635)
- Acetylcysteine inhibits the reaction [[the compound results in increased reactive oxygen species metabolic process] which results in increased abundance of Reactive Oxygen Species], in Skin, Cell Line, Tumor (PMID 33526986)
- the compound affects reactive oxygen species metabolic process, in Myoblasts, Cell Line (PMID 35659966)
- [the compound affects reactive oxygen species metabolic process] which results in increased abundance of Reactive Oxygen Species, in Myoblasts, Cell Line (PMID 35659966)
- the compound results in increased reactive oxygen species metabolic process, in Skin, Cell Line, Tumor (PMID 33526986)
- the compound results in increased reactive oxygen species metabolic process, in Liver (PMID 30691201)
- the compound results in increased reactive oxygen species metabolic process, in Embryo, Mammalian, Neurons, Cells, Cultured (PMID 30120713)
- the compound results in increased reactive oxygen species metabolic process, in Embryo, Mammalian, Astrocytes, Cells, Cultured (PMID 30120713)
- [the compound results in increased reactive oxygen species metabolic process] which results in increased abundance of Reactive Oxygen Species, in Skin, Cell Line, Tumor (PMID 33526986)
- [the compound results in increased reactive oxygen species metabolic process] which results in increased abundance of Reactive Oxygen Species, in Liver (PMID 30691201)
- [the compound results in increased reactive oxygen species metabolic process] which results in increased abundance of Reactive Oxygen Species, in Embryo, Mammalian, Neurons, Cells, Cultured (PMID 30120713)
- [the compound results in increased reactive oxygen species metabolic process] which results in increased abundance of Reactive Oxygen Species, in Embryo, Mammalian, Astrocytes, Cells, Cultured (PMID 30120713)
- [diethyl phthalate co-treated with Dibutyl Phthalate co-treated with diisobutyl phthalate co-treated with the compound co-treated with butylbenzyl phthalate co-treated with diisononyl phthalate] affects regulation of adipose tissue development, in Adipose Tissue, White (PMID 37021957)
- [diethyl phthalate co-treated with Dibutyl Phthalate co-treated with diisobutyl phthalate co-treated with the compound co-treated with butylbenzyl phthalate co-treated with diisononyl phthalate] affects regulation of adipose tissue development, in Adipose Tissue, Brown (PMID 37021957)
- the compound results in decreased regulation of antral ovarian follicle growth, in Embryo, Mammalian, Ovary, Ovarian Follicle (PMID 34492810)
- [the compound affects the susceptibility to Chlorisondamine] which affects regulation of blood pressure, in Blood Vessels (PMID 28842438)
- the compound affects regulation of carbohydrate metabolic process, in Mammary Glands, Animal (PMID 35550907)
- [diethyl phthalate co-treated with Dibutyl Phthalate co-treated with diisobutyl phthalate co-treated with the compound co-treated with butylbenzyl phthalate co-treated with diisononyl phthalate] affects regulation of cell diameter, in Adipose Tissue, Brown, Adipocytes (PMID 37021957)
- [Dietary Fats co-treated with the compound] affects regulation of cholesterol metabolic process, in Blood, Serum (PMID 38199361)
- [diethyl phthalate co-treated with the compound co-treated with Dibutyl Phthalate co-treated with diisobutyl phthalate co-treated with diisononyl phthalate co-treated with butylbenzyl phthalate] affects regulation of cytokine production involved in inflammatory response, in Ovary, Serum (PMID 38954831)
- the compound affects regulation of DNA methylation, in Spermatogonia, Stem Cells (PMID 25853433)
- the compound affects regulation of DNA methylation, in Heart (PMID 32864567)
- the compound affects regulation of DNA-templated transcription, in Spermatogonia, Stem Cells (PMID 25853433)
- the compound affects regulation of fatty acid oxidation, in Liver (PMID 37806616)
- the compound affects regulation of follicle-stimulating hormone secretion, in Blood, Serum (PMID 37812459)
- [Dibutyl Phthalate co-treated with the compound co-treated with butylbenzyl phthalate] affects regulation of gene expression, in Ovarian Follicle (PMID 38995844)
- [bisphenol A co-treated with the compound co-treated with Dibutyl Phthalate co-treated with butylbenzyl phthalate co-treated with diethyl phthalate co-treated with di-n-octyl phthalate co-treated with diisodecyl phthalate co-treated with diisononyl phthalate] affects regulation of glucose metabolic process, in Blood, Serum (PMID 35739755)
- [bisphenol A co-treated with the compound co-treated with diethyl phthalate co-treated with diisononyl phthalate co-treated with di-n-octyl phthalate co-treated with Dibutyl Phthalate co-treated with butylbenzyl phthalate co-treated with diisodecyl phthalate] affects regulation of glucose metabolic process, in Blood, Serum (PMID 37364641)
- the compound affects regulation of heart rate, in Heart (PMID 28842438)
- [the compound affects response to stress] which affects regulation of heart rate (PMID 28842438)
- [Dietary Fats co-treated with the compound] affects regulation of lipid metabolic process, in Blood, Serum (PMID 38199361)
- the compound affects regulation of lipid metabolic process, in Liver (PMID 37806616)
- the compound affects regulation of lipid metabolic process, in Mammary Glands, Animal (PMID 35550907)
- the compound affects regulation of miRNA-mediated gene silencing, in Testis, Spermatozoa (PMID 28085963)
- the compound affects regulation of mitochondrial membrane potential, in Leydig Cells, Cells, Cultured, Mitochondria (PMID 31175881)
- icariin inhibits the reaction [the compound affects regulation of mitochondrial membrane potential], in Leydig Cells, Cells, Cultured, Mitochondria (PMID 31175881)
- the compound affects regulation of nucleotide metabolic process, in Preoptic Area (PMID 37458746)
- the compound affects regulation of nucleotide metabolic process, in Mammary Glands, Animal (PMID 35550907)
- the compound affects regulation of ovarian follicle development, in Ovarian Follicle (PMID 37812459)
- [the compound affects regulation of phosphatidylcholine metabolic process] which results in decreased abundance of Phosphatidylcholines, in Plasma (PMID 31577137)
- [the compound affects regulation of phosphatidylethanolamine metabolic process] which results in increased abundance of Phosphatidylethanolamines, in Plasma (PMID 31577137)
- [the compound affects regulation of phosphatidylinositol biosynthetic process] which results in decreased abundance of Phosphatidylinositols, in Plasma (PMID 31577137)
- the compound affects regulation of steroid biosynthetic process, in Testis (PMID 38730545)
- the compound affects regulation of testosterone biosynthetic process, in Spermatogonia, Leydig Cells (PMID 37059381)
- the compound affects regulation of thiamine biosynthetic process, in Liver (PMID 31706747)
- [the compound affects regulation of triglyceride metabolic process] which results in increased abundance of Triglycerides, in Plasma (PMID 31577137)
- the compound affects regulation of tryptophan metabolic process, in Preoptic Area (PMID 37458746)
- the compound affects reproductive senescence, in Uterus (PMID 26678702)
- [Tetrachlorodibenzodioxin co-treated with 2,4,5,2',4',5'-hexachlorobiphenyl co-treated with the compound co-treated with bisphenol A] inhibits the reaction [Estrogens deficiency results in decreased response to glucose], in Blood (PMID 29175711)
- the compound affects response to stress (PMID 28842438)
- the compound results in increased ribosome disassembly, in Hippocampus (PMID 37858774)
- the compound affects RNA methylation, in Testis, Spermatozoa (PMID 34120004)
- the compound affects RNA methylation, in Embryo, Mammalian (PMID 34120004)
- [the compound co-treated with Dibutyl Phthalate co-treated with diethyl phthalate co-treated with diisobutyl phthalate co-treated with butylbenzyl phthalate co-treated with diisononyl phthalate] results in decreased seminal vesicle development, in Seminal Vesicles (PMID 30802670)
- the compound results in decreased seminal vesicle development, in Seminal Vesicles (PMID 26168342)
- [bisphenol A co-treated with the compound co-treated with diethyl phthalate co-treated with diisononyl phthalate co-treated with di-n-octyl phthalate co-treated with Dibutyl Phthalate co-treated with butylbenzyl phthalate co-treated with diisodecyl phthalate] affects seminiferous tubule development, in Testis, Seminiferous Tubules (PMID 37364641)
- the compound affects seminiferous tubule development, in Seminiferous Tubules (PMID 31175881)
- the compound affects seminiferous tubule development, in Testis (PMID 39307383)
- [the compound co-treated with Dibutyl Phthalate co-treated with butylbenzyl phthalate co-treated with 4-nonylphenol co-treated with 4-tert-octylphenol] results in decreased seminiferous tubule development, in Seminiferous Tubules (PMID 29029336)
- [the compound co-treated with Dibutyl Phthalate co-treated with diethyl phthalate co-treated with diisobutyl phthalate co-treated with butylbenzyl phthalate co-treated with diisononyl phthalate] results in decreased seminiferous tubule development, in Seminiferous Tubules (PMID 30802670)
- the compound results in decreased seminiferous tubule development, in Seminiferous Tubules (PMID 29029336, 34863575)
- icariin inhibits the reaction [the compound affects seminiferous tubule development], in Seminiferous Tubules (PMID 31175881)
- the compound affects serotonin biosynthetic process, in Brain (PMID 32303808)
- [the compound affects serotonin biosynthetic process] which results in decreased abundance of Serotonin, in Brain (PMID 32303808)
- the compound promotes the reaction [[[Streptozocin co-treated with Dietary Fats co-treated with Dietary Sugars] affects serotonin biosynthetic process] which results in decreased abundance of Serotonin], in Brain (PMID 32303808)
- the compound results in decreased Sertoli cell development, in Spermatogonia, Sertoli Cells (PMID 37059381)
- the compound results in decreased Sertoli cell development, in Sertoli Cells (PMID 38730545)
- the compound results in decreased Sertoli cell differentiation, in Sertoli Cells (PMID 27060630)
- the compound results in increased short-chain fatty acid biosynthetic process, in Liver, Feces (PMID 34600010)
- the compound results in decreased short-term memory (PMID 29688563)
- the compound results in decreased social behavior (PMID 26168342)
- the compound results in decreased social behavior, in Prefrontal Cortex (PMID 34781058)
- [the compound co-treated with Dibutyl Phthalate co-treated with diethyl phthalate co-treated with diisobutyl phthalate co-treated with butylbenzyl phthalate co-treated with diisononyl phthalate] results in decreased spermatid development, in Spermatids (PMID 30802670)
- [bisphenol A co-treated with the compound co-treated with diethyl phthalate co-treated with diisononyl phthalate co-treated with di-n-octyl phthalate co-treated with Dibutyl Phthalate co-treated with butylbenzyl phthalate co-treated with diisodecyl phthalate] results in decreased spermatogenesis, in Testis, Spermatozoa (PMID 37364641)
- the compound affects spermatogenesis, in Testis (PMID 23892333)
- the compound affects spermatogenesis, in Testis, Spermatozoa (PMID 39360521)
- the compound affects spermatogenesis, in Epididymis, Spermatozoa (PMID 36174316)
- the compound affects spermatogenesis, in Epididymis (PMID 22147016)
- [the compound affects spermatogenesis] which affects sperm flagellum, in Testis, Spermatozoa (PMID 39360521)
- [the compound affects spermatogenesis] which affects sperm flagellum, in Epididymis, Sperm Tail (PMID 36174316)
- [the compound affects spermatogenesis] which affects sperm head, in Testis, Spermatozoa (PMID 39360521)
- [the compound affects spermatogenesis] which affects sperm head, in Epididymis, Sperm Head (PMID 36174316)
- [the compound affects spermatogenesis] which results in decreased sperm motility, in Testis, Spermatozoa (PMID 39360521)
- [the compound co-treated with Dibutyl Phthalate co-treated with butylbenzyl phthalate co-treated with 4-nonylphenol co-treated with 4-tert-octylphenol] results in decreased spermatogenesis, in Testis (PMID 29029336)
- [the compound co-treated with Dibutyl Phthalate co-treated with diethyl phthalate co-treated with diisobutyl phthalate co-treated with butylbenzyl phthalate co-treated with diisononyl phthalate] results in decreased spermatogenesis, in Testis (PMID 30802670)
- the compound inhibits the reaction [[the compound affects spermatogenesis] which results in decreased sperm motility], in Testis, Spermatozoa (PMID 39360521)
- the compound results in decreased spermatogenesis, in Testis (PMID 27060630, 27417426, 29029336)
- the compound results in decreased spermatogenesis, in Spermatozoa (PMID 32619501)
- the compound results in decreased spermatogenesis, in Testis, Seminiferous Tubules (PMID 36174712)
- the compound results in decreased spermatogenesis, in Testis, Spermatogonia (PMID 38730545)
- Gallic Acid inhibits the reaction [the compound results in decreased spermatogenesis], in Testis (PMID 35196152)
- icariin inhibits the reaction [the compound results in decreased spermatogenesis], in Testis (PMID 31175881)
- [[Polystyrenes results in increased abundance of Microplastics] which co-treated with the compound] affects spermatogenesis, in Epididymis, Spermatozoa (PMID 36174316)
- [[[Polystyrenes results in increased abundance of Microplastics] which co-treated with the compound] affects spermatogenesis] which affects sperm flagellum, in Epididymis, Sperm Tail (PMID 36174316)
- [[[Polystyrenes results in increased abundance of Microplastics] which co-treated with the compound] affects spermatogenesis] which affects sperm head, in Epididymis, Sperm Head (PMID 36174316)
- [the compound co-treated with diisononyl phthalate co-treated with diisobutyl phthalate co-treated with Dibutyl Phthalate co-treated with diethyl phthalate co-treated with butylbenzyl phthalate] results in increased sperm capacitation, in Epididymis, Spermatozoa (PMID 33711355)
- [the compound co-treated with Dibutyl Phthalate co-treated with diethyl phthalate co-treated with diisobutyl phthalate co-treated with butylbenzyl phthalate co-treated with diisononyl phthalate] results in decreased sperm motility, in Epididymis (PMID 30802670)
- [the compound co-treated with diisononyl phthalate co-treated with diisobutyl phthalate co-treated with Dibutyl Phthalate co-treated with diethyl phthalate co-treated with butylbenzyl phthalate] results in decreased sperm motility, in Epididymis, Spermatozoa (PMID 33711355)
- the compound results in decreased sperm motility, in Epididymis, Spermatozoa (PMID 35196152, 36174316)
- Gallic Acid inhibits the reaction [the compound results in decreased sperm motility], in Epididymis, Spermatozoa (PMID 35196152)
- [[Polystyrenes results in increased abundance of Microplastics] which co-treated with the compound] results in decreased sperm motility, in Epididymis, Spermatozoa (PMID 36174316)
- the compound affects sphinganine biosynthetic process, in Heart (PMID 30284816)
- the compound promotes the reaction [[Streptozocin co-treated with Dietary Fats co-treated with Dietary Sugars] results in decreased superoxide dismutase activity], in Brain (PMID 32303808)
- the compound promotes the reaction [[Streptozocin co-treated with Dietary Fats] results in decreased superoxide dismutase activity], in Liver (PMID 33484791)
- the compound results in decreased superoxide dismutase activity, in Testis (PMID 35196152, 39360521)
- the compound results in decreased superoxide dismutase activity, in Liver (PMID 30691201, 33484791)
- the compound results in decreased superoxide dismutase activity, in Brain (PMID 32303808)
- the compound results in decreased superoxide dismutase activity, in Muscle, Skeletal, Cells (PMID 35659966)
- the compound results in decreased superoxide dismutase activity, in Testis, Cell Line, Transformed (PMID 27084994)
- the compound results in increased superoxide dismutase activity, in Liver (PMID 31486570)
- Gallic Acid inhibits the reaction [the compound results in decreased superoxide dismutase activity], in Testis (PMID 35196152)
- selenomethylselenocysteine inhibits the reaction [the compound results in decreased superoxide dismutase activity], in Testis (PMID 39360521)
- the compound results in decreased swimming behavior (PMID 32303808)
- the compound affects taurine biosynthetic process, in Heart (PMID 30284816)
- the compound affects testosterone biosynthetic process, in Serum (PMID 35196152, 39307383)
- [the compound affects testosterone biosynthetic process] which results in decreased abundance of Testosterone, in Serum (PMID 35196152, 39307383)
- [the compound co-treated with diethyl phthalate co-treated with Dibutyl Phthalate co-treated with butylbenzyl phthalate co-treated with diisononyl phthalate co-treated with diisobutyl phthalate] affects testosterone biosynthetic process, in Serum (PMID 34597818)
- [[the compound co-treated with diethyl phthalate co-treated with Dibutyl Phthalate co-treated with butylbenzyl phthalate co-treated with diisononyl phthalate co-treated with diisobutyl phthalate] affects testosterone biosynthetic process] which results in decreased abundance of Testosterone, in Serum (PMID 34597818)
- the compound results in decreased testosterone biosynthetic process, in Testis (PMID 27417426)
- Gallic Acid inhibits the reaction [[the compound affects testosterone biosynthetic process] which results in decreased abundance of Testosterone], in Serum (PMID 35196152)
- AKT activator SC79 inhibits the reaction [[the compound affects testosterone secretion] which results in decreased secretion of Testosterone], in Leydig Cells, Cells, Cultured (PMID 35259346)
- the compound affects testosterone secretion, in Leydig Cells, Cells, Cultured (PMID 35259346)
- the compound affects testosterone secretion, in Leydig Cells, Cell Line, Tumor (PMID 24393508)
- [the compound affects testosterone secretion] which results in decreased secretion of Testosterone, in Leydig Cells, Cells, Cultured (PMID 35259346)
- [the compound co-treated with Dibutyl Phthalate co-treated with diethyl phthalate co-treated with diisobutyl phthalate co-treated with butylbenzyl phthalate co-treated with diisononyl phthalate] results in decreased testosterone secretion, in Serum (PMID 30802670)
- the compound results in decreased testosterone secretion, in Serum (PMID 29688563)
- the compound results in decreased testosterone secretion, in Leydig Cells, Cells, Cultured (PMID 31175881)
- [the compound results in decreased testosterone secretion] which results in decreased abundance of Testosterone, in Serum (PMID 38730545)
- [diethyl phthalate co-treated with the compound co-treated with Dibutyl Phthalate co-treated with diisononyl phthalate co-treated with diisobutyl phthalate co-treated with butylbenzyl phthalate] results in decreased testosterone secretion, in Ovarian Follicle (PMID 28013214)
- icariin inhibits the reaction [the compound results in decreased testosterone secretion], in Leydig Cells, Cells, Cultured (PMID 31175881)
- the compound affects transforming growth factor beta receptor signaling pathway, in Spermatogonia, Leydig Cells (PMID 37059381)
- the compound results in decreased tricarboxylic acid cycle, in Myocytes, Cardiac (PMID 30284816)
- [bisphenol A co-treated with the compound co-treated with Tetrachlorodibenzodioxin co-treated with 2,4,5,2',4',5'-hexachlorobiphenyl] results in decreased triglyceride biosynthetic process, in Plasma (PMID 30722647)
- [Dietary Fats co-treated with Dietary Sucrose] inhibits the reaction [[bisphenol A co-treated with the compound co-treated with Tetrachlorodibenzodioxin co-treated with 2,4,5,2',4',5'-hexachlorobiphenyl] results in decreased triglyceride biosynthetic process], in Plasma (PMID 30722647)
- [Dietary Sucrose co-treated with Dietary Fats co-treated with bisphenol A co-treated with the compound co-treated with Tetrachlorodibenzodioxin co-treated with 2,4,5,2',4',5'-hexachlorobiphenyl] results in increased triglyceride biosynthetic process, in Liver (PMID 30722647)
- the compound results in increased triglyceride biosynthetic process, in Blood (PMID 30284816)
- [Tetrachlorodibenzodioxin co-treated with 2,4,5,2',4',5'-hexachlorobiphenyl co-treated with the compound co-treated with bisphenol A] results in increased triglyceride biosynthetic process, in Liver (PMID 28433925)
- [Tetrachlorodibenzodioxin co-treated with bisphenol A co-treated with 2,4,5,2',4',5'-hexachlorobiphenyl co-treated with the compound co-treated with Dietary Fats] results in increased triglyceride biosynthetic process, in Liver (PMID 23756648)

Compound: Diethylhexyl Phthalate (MeSH D004051)
